MON1A
Organism: Homo sapiens
Identifier: Q86VX9
Protein name: Vacuolar fusion protein MON1 homolog A

Regulation collected from pathway and interaction resources:
ATR (Serine/threonine-protein kinase ATR) acts on MON1A [SPIKE; PMID 18077418]
Binding partners, no direction known: GFI1B [HPRD, SPIKE; PMID 16713569]

Intercellular roles and location: intracellular, transmembrane